Equation: (9S)-hydroperoxy-(10E,12Z)-octadecadienoate = colneleate + H2O
Left side:
- (9S)-hydroperoxy-(10E,12Z)-octadecadienoate [9(S)-HPODE(1−)]: CHEBI:60955; formula C18H31O4, charge -1; SMILES CCCCC/C=C\C=C\[C@H](CCCCCCCC(=O)[O-])OO
Right side:
- colneleate: CHEBI:60957; formula C18H29O3, charge -1; SMILES CCCCC/C=C\C=C\O/C=C/CCCCCCC(=O)[O-]
- H2O [water]: CHEBI:15377; formula H2O, charge 0; SMILES O
Reaction SMILES (left to right): CCCCC/C=C\C=C\[C@H](CCCCCCCC(=O)[O-])OO>>CCCCC/C=C\C=C\O/C=C/CCCCCCC(=O)[O-].[H]O[H]
Status: approved, chemically balanced.

Enzymes curated in Swiss-Prot (5 proteins, 5 organisms):
- Allium sativum (Garlic): CYP74 (Q2WE96; physiological direction left-to-right; experimental; PMID:18326559)
- Nicotiana tabacum (Common tobacco): DES1 (Q8W2N5; physiological direction left-to-right; experimental; PMID:17085514)
- Solanum lycopersicum (Tomato) (Lycopersicon esculentum): DES (Q9FPM6; physiological direction left-to-right; experimental; PMID:11060314)
- Solanum tuberosum (Potato): DES (Q9AVQ1; physiological direction left-to-right; experimental; PMID:11696374)
- Capsicum annuum (Capsicum pepper): DES (Q0PHS9)

Literature: PMID:11696374, PMID:15670154, PMID:17085514, PMID:18326559

Enzyme classification: EC 4.2.1.121, colneleate synthase
Gene Ontology function: GO:0102895 colneleate synthase activity
Cross-references: MetaCyc RXN-8496; KEGG R09699
Rhea entry RHEA:28174.
